Organism: Burkholderia ambifaria (strain ATCC BAA-244 / DSM 16087 / CCUG 44356 / LMG 19182 / AMMD) (Burkholderia cepacia (strain AMMD))

Member: tRNA-cytidine(32) 2-sulfurtransferase, gene ttcA (Bamb_3027), UniProt Q0BB90, EC 2.8.1.-
  cytidine(32) in tRNA + S-sulfanyl-L-cysteinyl-[cysteine desulfurase] + AH2 + ATP => 2-thiocytidine(32) in tRNA + L-cysteinyl-[cysteine desulfurase] + A + AMP + diphosphate + H(+) [RHEA:57048]
  Cofactors: Mg(2+), [4Fe-4S] cluster
  Location: Cytoplasm
  Evidence for the pathway: by sequence model

Pathway: tRNA modification in Burkholderia ambifaria (strain ATCC BAA-244 / DSM 16087 / CCUG 44356 / LMG 19182 / AMMD) (Burkholderia cepacia (strain AMMD)).
